Organisms with evidence: not recorded in this copy
Source: MetaCyc
The source copy stores no step order; order and directions below are inferred from shared metabolites.

Reactions in order:
1. L-leucine <=> (3R)-β-leucine (EC 5.4.3.7)
   enzyme: leucine 2,3-aminomutase, gene not recorded; cofactors: adenosylcobalamin
2. (3R)-β-leucine + 2-oxoglutarate => L-glutamate + β-ketoisocaproate
   no enzyme is linked to this step in the database
3. β-ketoisocaproate + H2O => H+ + isobutanoate + acetate
   no enzyme is linked to this step in the database

This is the pathway L-leucine degradation II

Identifier: PWY-5075
Pathway class: L-leucine Degradation
Expected taxonomic range: Bacillota
